CIDEA: pathway-derived functional interactions
Reactome functional interaction network. Organism: Homo sapiens.

- CIDEA is functionally linked, without direction, to [same complex] CIDEC.